Organism: Mus musculus
Source: miRTarBase
Content: experimentally tested microRNA to target interactions; genes are those of the organism named

Weak evidence from HITS-CLIP聽, PMID 24038734 (2):
Gnl3l, Srsf1

microRNA: hsa-miR-377-5p
